iCN718: ALA transport
Organism: Acinetobacter baumannii AYE
3 reactions and 1 gene.

1. L-alanine transport via ABC system (ALAabc)
   L-Alanine [extracellular space] + ATP C10H12N5O13P3 [cytosol] + H2O [cytosol] -> ADP C10H12N5O10P2 [cytosol] + L-Alanine [cytosol] + H+ [cytosol] + Phosphate [cytosol]

2. L alanine reversible transport via proton symport (ALAt2r)
   L-Alanine [extracellular space] + H+ [extracellular space] -> L-Alanine [cytosol] + H+ [cytosol]

3. Alanine-Sodium symporter (ALAt4)
   L-Alanine [extracellular space] + Sodium [extracellular space] -> L-Alanine [cytosol] + Sodium [cytosol]
   Genes: ABAYE_RS04005